(S)-camphor degradation (MetaCyc pathway; reactions matched in BKMS-react)

- 2,5-diketocamphane 1,2-monooxygenase (EC 1.14.14.108); 3,6-diketocamphane 1,2-monooxygenase (EC 1.14.14.155): (+)-bornane-2,5-dione + FMNH2 + O2 = (+)-5-oxo-1,2-campholide + FMN + H2O
   note: natural substrates
   ids: KEGG R04102; MetaCyc R543-RXN,RXN-13043; BRENDA BR40408,BR52467,BS363697
- camphor 5-monooxygenase (EC 1.14.15.1): (S)-camphor + reduced putidaredoxin [iron-sulfur] cluster + dioxygen + H+ = (1S,4S,5R)-5-hydroxycamphor + oxidized putidaredoxin [iron-sulfur] cluster + H2O
   note: natural substrates, generic
   ids: MetaCyc RXN-13041
- no enzyme assigned: Delta2,5-3,4,4-trimethylpimeloyl-CoA + coenzyme A + H2O + H+ + oxidized electron carrier = isobutanoyl-CoA + acetyl-CoA + reduced two electron carrier
   note: natural substrates, generic
   ids: MetaCyc RXN-13045
-  (EC SPONTANEOUS); spontaneous reaction (EC 0.0.0.0): (+)-5-oxo-1,2-campholide = [(1R)-2,2,3-trimethyl-5-oxocyclopent-3-enyl]acetate + H+
   note: natural substrates
   ids: MetaCyc R544-RXN,RXN-13044; BRENDA BR53095
-  (EC 1.1.1): (1S,4S,5R)-5-hydroxycamphor + NAD+ = (1S,4S)-bornane-2,5-dione + NADH + H+
   note: natural substrates
   ids: MetaCyc RXN-13042
- (2,2,3-trimethyl-5-oxocyclopent-3-enyl)acetyl-CoA synthase (EC 6.2.1.38): [(1R)-2,2,3-trimethyl-5-oxocyclopent-3-enyl]acetate + ATP + CoA = AMP + diphosphate + [(1R)-2,2,3-trimethyl-5-oxocyclopent-3-enyl]acetyl-CoA
   note: natural substrates
   ids: MetaCyc R545-RXN; BRENDA BR50130
- (2,2,3-trimethyl-5-oxocyclopent-3-enyl)acetyl-CoA 1,5-monooxygenase (EC 1.14.13.160): [(1R)-2,2,3-trimethyl-5-oxocyclopent-3-enyl]acetyl-CoA + O2 + NADPH + H+ = [(2R)-3,3,4-trimethyl-6-oxo-3,6-dihydro-1H-pyran-2-yl]acetyl-CoA + NADP+ + H2O
   note: natural substrates
   ids: MetaCyc R546-RXN; BRENDA BR50108
- no enzyme assigned; spontaneous reaction (EC 0.0.0.0): [(2R)-3,3,4-trimethyl-6-oxo-3,6-dihydro-1H-pyran-2-yl]acetyl-CoA = DELTA2,5-3,4,4-trimethylpimeloyl-CoA + H+
   note: natural substrates
   ids: MetaCyc R547-RXN; BRENDA BR53096
Gene names in square brackets are Swiss-Prot proteins with that EC number.